Type: protein
Organism: Homo sapiens

Targets:
[this protein] up-regulates RB1CC1 by binding. PMID 19225151
[this protein] up-regulates ULK2 by binding. PMID 19225151
[this protein] is a component of ULK1/[this protein]/Fip200 (complex). PMID 23863160

Regulator: ATG13
Identifier: O75143
Protein name: Autophagy-related protein 13